isoliquiritigenin = (2S)-liquiritigenin
Rhea reaction RHEA:79903

Participants:
- isoliquiritigenin: CHEBI:310312; formula C15H12O4, charge 0; SMILES O=C(/C=C/c1ccc(O)cc1)c1ccc(O)cc1O
- (2S)-liquiritigenin [liquiritigenin]: CHEBI:28777; formula C15H12O4, charge 0; SMILES O=C1C[C@@H](c2ccc(O)cc2)Oc2cc(O)ccc21
Reaction SMILES (left to right): O=C(/C=C/C1=CC=C(O)C=C1)C1=C(O)C=C(O)C=C1>>O=C1C[C@@H](C2=CC=C(O)C=C2)OC2=C1C=CC(O)=C2
Status: approved, chemically balanced.
Cross-references: MetaCyc RXN-3221; KEGG R06556
Comment: This reaction can occur spontaneously. [PMID:11698411]
Specific form of: a (E)-2'-hydroxy-chalcone = a flavanone (RHEA:80007)

Literature: PMID:11698411
